Organism: Shewanella piezotolerans (strain WP3 / JCM 13877)

Member: Elongation factor P, gene efp (swp_2618), UniProt B8CPB0
  Location: Cytoplasm
  Function: Involved in peptide bond synthesis. Stimulates efficient translation and peptide-bond synthesis on native or reconstituted 70S ribosomes in vitro. Probably functions indirectly by altering the affinity of the ribosome for aminoacyl-tRNA, thus increasing their reactivity as acceptors for peptidyl transferase.
  Evidence for the pathway: by sequence model

Pathway: polypeptide chain elongation (protein biosynthesis) in Shewanella piezotolerans (strain WP3 / JCM 13877).
